Chloroplast pH Homeostasis for the Regulation of Photosynthesis
Chloroplast pH Homeostasis for the Regulation of Photosynthesis. Mai Duy Luu Trinh, et al. Front Plant Sci. 2022;13:919896. PMC9174948, F3

Schematic illustration of the hypothesized chloroplast pH homeostasis via H+ transport pathway involving chloroplast membrane-localized transporters, exchangers, and protein complexes under high light conditions (top), low and moderate light conditions (middle), and upon light-to-dark transitions (bottom). The number of proteins shown does not reflect the molecular stoichiometry between them. Black arrows indicate ion/H+ flow. Gray dashed arrows indicate the inductive effect of a regulator toward its target transporters. Fully active transporters, exchangers, and protein complexes are 100% opaque, whereas their less active or inactive counterparts are shown with ~50% opacity. The Cytb6f complex and chloroplast ATP synthase are activated by light-induced electron transfer chains and the pmf, respectively, under light conditions (top, middle) and are deactivated upon light-to-dark transitions (bottom). KEA3 performs little function under high light conditions (top) but more function under low and moderate light conditions (middle), as discussed by . We proposed that KEA3 also acts to neutralize chloroplast pH upon the light-to-dark transition (bottom). FLAP1 potentially regulates an unknown H+ transporter and/or exhibits functional interaction with DLDG1 and Ycf10, as suggested previously (; ). FLAP1 relaxes NPQ induction and shows higher activity under low and moderate light conditions (middle) than under high light conditions (bottom), as discussed previously (; ). We proposed that FLAP1 also contributes to the neutralization of chloroplast pH upon light-to-dark transitions (bottom). BICAT1 uptakes Ca2+ under light conditions (). The bicat1 mutants showed lower NPQ induction (; ), although BICAT1 is proposed to transport H+ from the thylakoid lumen to the chloroplast stroma. This can be explained by the loss of OEC in the bicat1 mutants, because of the reduction in the Mn2+ content of chloroplasts, which suppresses either light-induced electron transfer chains or H+ translocation across thylakoid membranes (). Next, BICAT1 functions under light conditions (top, middle), as shown by . As Ca2+ accumulation in the chloroplast stroma contributes to the downregulation of CO2 fixation, because of the inhibition of several enzymes involved in the CBB cycle (), and to the transcription of plastidial genes via the synthesis of the secondary messenger, guanosine tetraphosphate (), BICAT1 is proposed to be deactivated upon the light-to-dark transition (bottom). Both KEA1 and KEA2 antiporters are less active under light conditions (top, middle) than upon light-to-dark transitions (bottom), as reported previously (). The BICAT2 antiporter is active under light conditions (top, middle), as reported by . As mentioned above, Ca2+ uptake by the chloroplast stroma is essential for the suppression of CO2 fixation under stress conditions and upon light-to-dark transitions. Thus, we proposed that BICAT2 is activated upon light-to-dark transitions (bottom). DLDG1, Ycf10, NHD1, and H+-ATPase are all proposed to contribute to H+ extrusion into the cytosol, thus contributing to the maintenance of alkaline pH in the chloroplast stroma under light conditions (top, middle). The functions of proteins are deactivated upon light-to-dark transitions (bottom). Direct H+ export from the thylakoid lumen to the cytosol is proposed to occur upon light-to-dark transitions (bottom) to neutralize the luminal pH. This mechanism might occur at contact sites between thylakoid and envelope membranes (data not shown) or through vesicle transport from thylakoids to chloroplast envelope membranes (bottom).

Text mining of the figure suggests these Homo sapiens genes: BCAT1, MT-CYB, BCAT2
